cinnamic acid
Xenopus laevis, Comparative Toxicogenomics Database, MeSH C029010

Interactions in context:
- cinnamic acid binds to and results in increased activity of ESR1.L protein (PMID 33049310)
